Regulator: adapalene
Type: chemical
Organism: Homo sapiens
Identifier: CHEBI:31174

Targets:
adapalene (chemical) up-regulates the activity of RARB by chemical activation. PMID 30836068
adapalene (chemical) up-regulates the activity of RARG by chemical activation. PMID 30836068